Curated chemical-gene interactions, Comparative Toxicogenomics Database
Organism: Mytilus galloprovincialis

The compound results in decreased expression of mRNA:
- HSD17B10, HSD17B12 (PMID 24835553)

Compound: 2,2',4,4'-tetrabromodiphenyl ether (MeSH C511295)
